10,10-bis(4-pyridinylmethyl)-9(10H)-anthracenone
organism not stated, Comparative Toxicogenomics Database, MeSH C112297

10,10-bis(4-pyridinylmethyl)-9(10H)-anthracenone results in decreased activity of protein:
- KCNQ1 (PMID 18568022)

Interactions in context:
- 10,10-bis(4-pyridinylmethyl)-9(10H)-anthracenone inhibits the reaction [[KCNQ2 protein binds to KCNQ3 protein] which results in increased transport of Thallium] (PMID 20208034)
